Possible Homo sapiens genes, matched automatically to the figure's text: PTEN, NCK2, ILK

Caption: Integrin-RTK signaling. A coordinate signaling pathway from both integrins and receptor tyrosine kinases mediates cell survival and proliferation. Integrin-linked kinase (ILK) binds to the integrin β-subunit and is key to the assembly of a multiprotein complex; this multiprotein complex activates Akt. RTKs are linked via PINCH and Nck2 and initiate the Ras–MAPK pathway. (Modified from Cordes et al with permission of the authors.)
Paper: Integrins mediate adhesion of medulloblastoma cells to tenascin and activate pathways associated with survival and proliferation. Paul Fiorilli, et al. Lab Invest. ;88(11):1143-1156. PMC2679155, F1
Pathway figure: Integrin-RTK signaling
